Kdf1, Chuk, Usp7 mouse PMID:32239614
Organism: Mus musculus
Type: Gene Ontology causal activity model

Activities in causal order:
1. protein binding, enabled by Kdf1 [PMID 32239614]
   occurs in: keratinocyte [PMID 32239614]
2. protein binding, enabled by Chuk [PMID 32239614]
   occurs in: keratinocyte [PMID 32239614]
3. activity of Kdf1 [PMID 32239614]
   is causally upstream of or within epidermal cell differentiation [PMID 32239614]
4. activity of Kdf1 [PMID 32239614]
   is causally upstream of or within step 5 (protein deubiquitination) [PMID 32239614]
5. protein deubiquitination
   input: Chuk [PMID 32239614]
6. activity of Kdf1 [PMID 32239614]
   is causally upstream of or within skin development [PMID 32239614]
7. activity of Chuk [PMID 32239614]
   is causally upstream of or within skin development [PMID 32239614]
8. activity of Kdf1 [PMID 32239614]
   is causally upstream of or within step 9 (protein stabilization) [PMID 32239614]
9. protein stabilization
   input: Chuk [PMID 32239614]
10. protein binding, enabled by Kdf1 [PMID 32239614]
11. protein binding, enabled by Usp7 [PMID 32239614]

Gene products: Chuk, Kdf1, Usp7